FCY2 (SGD:S000000858)
Organism: Saccharomyces cerevisiae S288C
Type: Gene Ontology causal activity model

Annotated activities:
- FCY2 has cytidine transmembrane transporter activity [mutant phenotype: PMID 10501935]
- FCY2 acts in cytidine transport [mutant phenotype: PMID 10501935]
- FCY2 acts in purine-containing compound transmembrane transport [direct assay: PMID 9092500]
- FCY2 acts in cytosine transport [direct assay: PMID 9092500]
- FCY2 has nucleobase transmembrane transporter activity [direct assay: PMID 9092500]
Other statements:
- FCY2 (located in cell periphery) [high throughput direct assay: PMID 26928762]
- FCY2 (located in fungal-type vacuole membrane) [high throughput direct assay: PMID 22842922]
- FCY2 (located in plasma membrane) [direct assay: PMID 8267570]